ModelSEED biochemistry: EC 1.2.5

10 reactions.

pyruvate:ubiquinone oxidoreductase (rxn02253): H2O + Pyruvate + Ferricytochrome b1 <=> CO2 + Acetate + 2 H+ + Ferrocytochrome b1. EC 1.2.5.1; KEGG R03145; also called Pyruvate:ferricytochrome-b1 oxidoreductase; pyruvate dehydrogenase (cytochrome); not balanced as written (CI:1)
pyruvic (cytochrome b1) dehydrogenase (rxn21874): H2O + Pyruvate + Ubiquinones <=> CO2 + Acetate + Ubiquinols. EC 1.2.5.1; MetaCyc RXN-11496; also called pyruvate dehydrogenase; pyruvate dehydrogenase (cytochrome) (incorrect); pyruvate dehydrogenase (quinone); pyruvate oxidase (ambiguous)
pyruvic (cytochrome b1) dehydrogenase (rxn21881): H2O + Pyruvate + Ubiquinones <=> CO2 + Acetate + Ubiquinols. EC 1.2.5.1; MetaCyc RXN-11496; also called pyruvate dehydrogenase; pyruvate dehydrogenase (cytochrome) (incorrect); pyruvate dehydrogenase (quinone); pyruvate oxidase (ambiguous); obsolete duplicate of rxn21874
pyruvic (cytochrome b1) dehydrogenase (rxn37076): H2O + Pyruvate + Ubiquinone-9 => CO2 + Acetate + ubiquinol(9). EC 1.2.5.1; MetaCyc RXN-11496; also called pyruvate dehydrogenase; pyruvate dehydrogenase (cytochrome) (incorrect); pyruvate dehydrogenase (quinone); pyruvate oxidase (ambiguous)
pyruvic (cytochrome b1) dehydrogenase (rxn37077): H2O + Pyruvate + Ubidecarenone => CO2 + Acetate + ubiquinol(10). EC 1.2.5.1; MetaCyc RXN-11496; also called pyruvate dehydrogenase; pyruvate dehydrogenase (cytochrome) (incorrect); pyruvate dehydrogenase (quinone); pyruvate oxidase (ambiguous)
pyruvic (cytochrome b1) dehydrogenase (rxn37079): H2O + Pyruvate + Ubiquinone-9 => CO2 + Acetate + ubiquinol(9). EC 1.2.5.1; MetaCyc RXN-11496; also called pyruvate dehydrogenase; pyruvate dehydrogenase (cytochrome) (incorrect); pyruvate dehydrogenase (quinone); pyruvate oxidase (ambiguous); obsolete duplicate of rxn37076
pyruvic (cytochrome b1) dehydrogenase (rxn37080): H2O + Pyruvate + Ubidecarenone => CO2 + Acetate + ubiquinol(10). EC 1.2.5.1; MetaCyc RXN-11496; also called pyruvate dehydrogenase; pyruvate dehydrogenase (cytochrome) (incorrect); pyruvate dehydrogenase (quinone); pyruvate oxidase (ambiguous); obsolete duplicate of rxn37077
unnamed reaction (rxn42055): H2O + Pyruvate + Ubiquinone-6 => CO2 + Acetate + Ubiquinol-6. EC 1.2.5.1; MetaCyc RXN-11496-YEAST
unnamed reaction (rxn42876): H2O + Aldehydes + ETR-Quinones <=> Carboxylates + ETR-Quinols. EC 1.2.5.2; MetaCyc 1.2.99.3-RXN
unnamed reaction (rxn47055): H2O + CO + ETR-Quinones <=> CO2 + H+ + ETR-Quinols. EC 1.2.5.3; MetaCyc RXN-17357